Pathway: FMN biosynthesis
Organism: Mycoplasmoides genitalium (strain ATCC 33530 / DSM 19775 / NCTC 10195 / G37) (Mycoplasma genitalium)

Class: Cofactor biosynthesis

Sub-pathway: FMN from riboflavin (ATP route)
Step 1 of 1: Bifunctional riboflavin kinase/FMN adenylyltransferase, gene ribF (MG145), UniProt P47391, EC 2.7.1.26, 2.7.7.2
  riboflavin + ATP = FMN + ADP + H(+) [RHEA:14357]
  FMN + ATP + H(+) = FAD + diphosphate [RHEA:17237]
  Function: Catalyzes the phosphorylation of riboflavin to FMN followed by the adenylation of FMN to FAD.
  Evidence for the pathway: by similarity
